Data on one enzyme class from the literature (BRENDA)
Reaction: L-alanine + (5-formylfuran-3-yl)methyl phosphate = pyruvate + [5-(aminomethyl)furan-3-yl]methyl phosphate

Natural substrates and products:
- L-alanine + 4-(hydroxymethyl)-2-furancarboxaldehyde phosphate -> pyruvate + 5-(aminomethyl)-3-furanmethanol phosphate (the enzyme is involved in biosynthesis of methanofuran, a coenzyme involved in the reduction of carbon dioxide to methane); Methanocaldococcus jannaschii, Methanocaldococcus jannaschii DSM 2661 [Miller 2014]

Substrates and products:
- L-alanine + 4-(hydroxymethyl)-2-furancarboxaldehyde phosphate -> pyruvate + 5-(aminomethyl)-3-furanmethanol phosphate; Methanocaldococcus jannaschii, Methanocaldococcus jannaschii DSM 2661 [Miller 2014]
- L-alanine + 4-(hydroxymethyl)-2-furancarboxaldehyde-phosphate -> pyruvate + 5-(aminomethyl)-3-furanmethanol-phosphate; Methanocaldococcus jannaschii [Wang 2015]

Cofactors:
- pyridoxal 5'-phosphate (a pyridoxal 5'-phosphate protein); Methanocaldococcus jannaschii [Miller 2014]

Function:
- evolution (all methanofuran structural variants contain a basic core structure of 4-[N-(gamma-L-glutamyl)-p-(bet-aminoethyl)phenoxymethyl]-(aminomethyl)furan (APMF-Glu) but have different side chains depending on the source organism); Methanocaldococcus jannaschii [Wang 2015]
- metabolism (the four genes mfnA, mfnB, mfnC, and mfnD are responsible for the biosynthesis of the methanofuran precursor gamma-glutamyltyramine and 5-(aminomethyl)-3-furanmethanol-phosphate from tyrosine, glutamate, glyceraldehyde-3-phosphate, and alanine in Methanocaldococcus jannaschii, overview); Methanocaldococcus jannaschii [Wang 2015]
- physiological function (the enzyme is involved in biosynthesis of methanofuran, a coenzyme involved in the reduction of carbon dioxide to methane); Methanocaldococcus jannaschii [Miller 2014]

pH optimum:
- 7.5 (assay at); Methanocaldococcus jannaschii [Miller 2014]

Temperature optimum:
- 70 °C (assay at); Methanocaldococcus jannaschii [Miller 2014]

Cloning:
- expression in Escherichia coli; Methanocaldococcus jannaschii [Miller 2014]

Enzyme: EC 2.6.1.108: (5-formylfuran-3-yl)methyl phosphate transaminase.
Class: Transferases > Transferring nitrogenous groups > Transaminases
Synonyms: 4-(hydroxymethyl)-2-furancarboxaldehyde phosphate transaminase, 4-HFC-P:alanine aminotransferase, mfnC, MJ0684
BRENDA pathways: methanofuran biosynthesis
MetaCyc pathways: methanofuran biosynthesis
Protein:
- gene mfnC; Methanocaldococcus jannaschii [Wang 2015]
- mfnC (Q58097); Methanocaldococcus jannaschii, Methanocaldococcus jannaschii DSM 2661 [Miller 2014]
Names used:
- 4-HFC-P:alanine aminotransferase; Methanocaldococcus jannaschii [Miller 2014]
- mfnC; Methanocaldococcus jannaschii [Miller 2014, Wang 2015]
- MJ0684 (locus name); Methanocaldococcus jannaschii [Miller 2014]

References:
[Miller 2014] Miller, D.; Wang, Y.; Xu, H.; Harich, K.; White, R.H. Biosynthesis of the 5-(aminomethyl)-3-furanmethanol moiety of methanofuran (2014), Biochemistry, 53, 4635-4647.
[Wang 2015] Wang, Y; Xu, H; Jones, MK; White, R.H. Identification of the final two genes functioning in methanofuran biosynthesis in Methanocaldococcus jannaschii (2015), J. Bacteriol., 197, 2850-2858.